Text mining of the figure suggests these Caenorhabditis elegans genes: unc-36, unc-43, nsy-1, gpa-2, odr-3, gpa-3, gpa-13, str-2, gpa-5, gpa-6, daf-3, osm-9, odr-1

Caption: Models for regulation of str-2 expression. (A) In the AWC neurons in adults, G-protein-mediated signals from the AWA, ADL, and ADF neurons converge with cell-autonomous G-protein signals and the Ca2+/MAPK pathway to regulate str-2 expression. The cells in which GPA-3 and GPA-13 function have not been identified, but the AWC neurons are likely candidates. (B) In Dauer larvae, signals from the AWA, AWB, ASH, and possibly AWC and/or ADF neurons regulate str-2 expression in the ASI neurons. (C) A model of the genetic pathway that regulates str-2 expression. The G-protein/Ca2+/MAPK network probably signals partially via daf-3. odr-1 is epistatic to the G-protein/Ca2+/MAPK network, indicating a parallel or downstream function. The position of osm-9 has been extrapolated from its presumed cellular function.
Paper: Noncell- and Cell-Autonomous G-Protein-Signaling Converges With Ca2+/Mitogen-Activated Protein Kinase Signaling to Regulate str-2 Receptor Gene Expression in Caenorhabditis elegans. Hannes Lans, et al. Genetics. 2006 Jul;173(3):1287-1299. PMC1526693, F6
Pathway figure: F igure  6.—
